# pyocin-S5
KEGG ortholog K29179
Symbol: pyoS5
